PCOLCE: pathway-derived functional interactions
Reactome functional interaction network. Organism: Homo sapiens.

- PCOLCE acts on [activation, catalysis] COL11A1, COL11A2, COL1A1, COL1A2, COL24A1, COL27A1, COL2A1, COL3A1, COL5A1, COL5A2, COL5A3.
- PCOLCE acts on [activation] BMP1, TLL1.
- PCOLCE is functionally linked, without direction, to [same complex] TLL2.